# Norfloxacin Drug Metabolism Action Pathway (SMP0143483, PW145151)

Organism: Homo sapiens
Category: Metabolite Pathway / Drug Action

## Compounds and other labels in the diagram
Norfloxacin